Candidate Drosophila melanogaster genes, from OCR of the figure and alias matching: ac, rut, wv

Caption: Learning and short-term memory depend on the cAMP pathway. After the activation of a G protein coupled receptor by a ligand (L), adenylyl cyclase (AC) synthesizes cAMP, which in turn is hydrolyzed by phosphodiesterase (PDE). The Drosophila mutants rutabaga (AC) and dunce (PDE) were among the first mutants isolated with heritable defects in learning/memory. Increased levels of cAMP lead to the activation of Protein Kinase A (PKA). After dissociation from its regulatory subunit, the catalytic subunit phosphorylates many targets: (1) potassium channels, which regulate neural activity during short-term memory phases; and (2) the cyclic AMP responsive element binding protein (CREB) transcription factor, which regulates the expression of other genes during long-term memory formation.
Paper: Fruit flies and intellectual disability. François V. Bolduc, et al. Fly (Austin). ;3(1):91-104. PMC3045854, F3
Pathway figure: Learning and short-term memory depend on the cAMP pathway
